Category: Basal body
Organism: Homo sapiens
Source: HPA subcellular, location

Members (395):
ABCA13, ABCC3, ABITRAM, ABRAXAS2, ACAA2, ACLY, ADAMTS20, ADCY3, ADCY9, ADGRV1, ADH1A, ADH1B, ADH1C, ADRB2, ADRB3, AGBL2, AGBL5, AGTPBP1, AIDA, AKT1, AKT3, AKTIP, ALMS1, ALPK1, ANKRD35, ANXA6, ARL13B, ARL15, ARL16, ARL2, ARL2BP, ARL3, ARPP19, ATF3, ATG5, ATP2B4, AURKA, AXDND1, B9D1, B9D2, BAG3, BBS5, BBS9, BCL3, BRAF, BUB1B, C2CD3, C2CD4C, C7orf57, CABCOCO1
CAMK1D, CAMK1G, CAMK2N2, CAMTA1, CASP2, CC2D1A, CCDC13, CCDC14, CCDC39, CCDC50, CCDC74A, CCDC74B, CCDC81, CCDC88A, CDK5RAP2, CDKN1B, CEP131, CEP152, CEP162, CEP170, CEP19, CEP192, CEP20, CEP250, CEP290, CEP350, CEP43, CEP44, CEP63, CEP68, CEP70, CEP72, CEP89, CEP97, CETN3, CFAP298, CFAP337, CFAP410, CFAP45, CFAP52, CFAP53, CFAP70, CHRM2, CHRNA3, CIP2A, CKAP2, CKAP5, CLRN1, CNTRL, CNTROB
CORO2A, CREB1, CREB3, CRK, CROCC, CSPP1, CSTF2T, CSTPP1, CTNNB1, CTNND1, CYLD, DCC, DCTN1, DCTN2, DDX59, DIS3L, DLG1, DNAAF2, DNAAF6, DNAH14, DNAH2, DNAH6, DNAJA4, DNAL1, DNAL4, DVL3, DYNC2I1, DYNC2I2, DYNC2LI1, DYNLT2B, DZIP1, DZIP1L, EGFR, ENKD1, EPB41L3, EVC, EXOC6, EXTL1, FAM161A, FAM184A, FAM186B, FBF1, FBXO38, FFAR4, FGFR1, FHDC1, FKBP1A, FKBP1B, FKBP1C, FSIP2
FZD2, FZD6, GABARAPL1, GABBR1, GLI1, GLI2, GLIS2, GNAI1, GNAI2, GNAI3, GNAT3, GPR83, GUCA1B, HAUS3, HAUS7, HDAC6, HIPK1, HRAS, IFT140, IFT20, IFT22, IFT43, IFT52, IFT57, IFT70A, IFT70B, IFT74, IFT81, IFT88, IGBP1, IGBP1C, INSR, INTU, INVS, IPMK, IQCB1, KATNIP, KCNRG, KIAA0753, KIF11, KIF17, KIF20B, KIF2A, KIF3A, KIF6, KIFAP3, KIFC1, KLHL4, KMT5B, LANCL1
LCA5, LEPR, LGR4, LGR5, LRAT, LRRC34, LRRC45, LRRC46, LRRK2, LRRN1, MACF1, MAK, MAL, MAP2K1, MAP2K5, MAP4, MAP7D3, MAPK1, MAPK3, MAPKAPK2, MAPRE1, MARCHF7, MCM7, MIB1, MICAL1, MKKS, MKS1, MLF1, MME, MNS1, MPDZ, MPHOSPH9, MTHFR, MTR, MYO5A, MYOF, NAA11, NCBP2, NEFH, NEK2, NFE2L2, NHERF1, NIN, NUP85, NYAP2, OCRL, ODAD4, ODF2, PCDHB15, PCM1
PDE11A, PDE4C, PDE5A, PDE6B, PDIA6, PDZD7, PELI1, PELI2, PIBF1, PIK3R4, PINLYP, PJA2, PKHD1, PLCB2, PLCG1, POGZ, POLA2, PPARA, PPL, PPP4R4, PQBP1, PRICKLE1, PRKAA1, PRKAA2, PRKACA, PRKACB, PRKACG, PRKAG1, PRKAR2A, PRKAR2B, PRKCZ, PRKD3, PRPF6, PRPS2, PSMC4, PSMD5, PSME3, PTPN13, PTPN23, RAB11A, RAB11B, RAB11FIP3, RAB11FIP5, RAB23, RAB6A, RAB6B, RAB6C, RAB6D, RAB8A, RABL2A
RABL2B, RABL6, RAPGEF4, RASA1, RFX2, RILPL1, RPAP3, RPGRIP1L, RRM1, RSPH1, RTTN, RUNDC3B, RUVBL1, RUVBL2, S100B, SCAPER, SCLT1, SDCCAG8, SEMA4D, SGTB, SH3D21, SHTN1, SKA1, SLC12A2, SLC1A5, SMAD3, SMAD4, SMAD6, SMAD7, SMG6, SNTB2, SPICE1, SRGAP1, SRGAP2, SRGAP2B, SRGAP2C, SRGAP3, SSNA1, SSX2IP, STIL, SUGCT, TACC3, TACR1, TAGLN2, TAPT1, TBC1D31, TCEA2, TCHP, TDO2, TEK
TEX12, TEX9, TGFB1, TMEM252, TOM1L2, TP73, TRIO, TSC1, TSSK1B, TTBK2, TTC21B, TTC6, TTC8, TTLL13, TTLL6, TTLL9, TUB, TUBB, TUBB1, TUBB2A, TUBB2B, TUBB3, TUBB4A, TUBB4B, TUBB6, TUBB8, TUBB8B, TUBGCP2, TUBGCP5, TULP3, USP4, UTRN, UXT, VASH1, VCP, VPS50, WASHC5, WDR19, WDR83, WDR90, ZC4H2, ZMYND10, ZNF287, ZNF330, ZSCAN18